Pyrrolizidine alkaloid biosynthesis: steps and enzymes across species

Class: Alkaloid biosynthesis. Curated in 3 organisms.

Members:
- Copper amine oxidase 1 (EC 1.4.3.-), 1 protein: cadaverine + O2 + H2O = 5-aminopentanal + H2O2 + NH4(+)
- Copper amine oxidase 2 (EC 1.4.3.-), 1 protein: cadaverine + O2 + H2O = 5-aminopentanal + H2O2 + NH4(+)
- Homospermidine synthase 1 (EC 2.5.1.45), 1 protein: putrescine + spermidine = sym-homospermidine + propane-1,3-diamine
- Homospermidine synthase 2 (EC 2.5.1.45), 1 protein: putrescine + spermidine = sym-homospermidine + propane-1,3-diamine
- Homospermidine synthase (EC 2.5.1.45), 1 protein: putrescine + spermidine = sym-homospermidine + propane-1,3-diamine
